Compound: Polyprenylphosphate-glucose
KEGG compound C03799

[Properties]
- Formula: C11H21O9P(C5H8)n

[Reactions]
- UDP-glucose + Polyprenyl phosphate <=> UDP + Polyprenylphosphate-glucose (R03190, EC 2.4.1.78)

[Classification]
- Lipids > PR  Prenol lipids > PR00 Other Prenol lipids

[Cross-references]
- PubChem: 6548
